MNXR116152: procollagen-proline 3-dioxygenase

Reaction: 2-oxoglutarate (MNXM1368744) + O2 (MNXM735438) + L-proline residue (MNXM738619) = CO2 (MNXM13) + succinate (MNXM25) + 3-hydroxy-L-proline residue (MNXM96598)
Mass and charge balanced.
Compounds:
- 2-oxoglutarate (MNXM1368744; chebi:16810), C5H4O5, charge -2, SMILES O=C([O-])CCC(=O)C(=O)[O-]
- O2 (MNXM735438; chebi:15379), O2, charge 0, SMILES O=O
- L-proline residue (MNXM738619; chebi:50342), C5H7NO*2, charge 0, SMILES [*]C(=O)[C@@H]1CCCN1[*]
- CO2 (MNXM13; chebi:16526), CO2, charge 0, SMILES O=C=O
- succinate (MNXM25; chebi:30031), C4H4O4, charge -2, SMILES O=C([O-])CCC(=O)[O-]
- 3-hydroxy-L-proline residue (MNXM96598; chebi:141835), C5H7NO2*2, charge 0, SMILES [*]C(=O)[C@@H]1C(O)CCN1[*]
EC numbers: 1.14.11.7 (procollagen-proline 3-dioxygenase)

The same reaction in each source database:
- MetaCyc PROCOLLAGEN-PROLINE-3-DIOXYGENASE-RXN: a [procollagen]-L-proline + 2-oxoglutarate + dioxygen => a [procollagen]-trans-3-hydroxy-L-proline + succinate + CO2
